CD9 (Homo sapiens): relations recorded in Comparative Toxicogenomics Database
Gene-to-gene relations here were derived automatically, often by joining two papers through a shared chemical. They need not mean that one gene acts on the other.

CD9 has its expression controlled by ESR2 [PMID 20884965]; INS [PMID 28628672]; NOG [PMID 27188386].
CD9 is affected by (+)-catechin [PMID 15465739]; (-)-epigallocatechin 3-gallate [PMID 31195006]; 17beta-estradiol [PMID 23019147, 32145629]; 2,3,7,8-tetrachlorodibenzodioxine [PMID 19684285, 20106945, 21570461, 21632981, 22574217, 28922406 and 1 more]; 2-palmitoylglycerol [PMID 37199045]; 3-isobutyl-1-methyl-7H-xanthine [PMID 28628672]; 5-aza-2'-deoxycytidine [PMID 17330099]; 8-Br-cAMP [PMID 22079614]; Arsenic [PMID 25304211]; Copper [PMID 24690739]; N(alpha)-methyl-L-tryptophan [PMID 31054353]; O-methyleugenol [PMID 32234424]; Zinc deficiency [PMID 16870260, 16979875]; acrolein [PMID 32699268]; acrylamide [PMID 32763439]; aflatoxin B1 [PMID 20106945, 21632981]; all-trans-retinoic acid [PMID 16168501, 17218384, 21934132, 23724009, 33167477]; alpha-pinene [PMID 32699268]; atrazine [PMID 22378314]; belinostat [PMID 26272509, 27188386]; benzo[a]pyrene [PMID 20106945, 21632981, 22228805, 22316170, 26238291, 27901495 and 2 more]; bicalutamide [PMID 15790403]; bis(2-ethylhexyl) phthalate [PMID 19850644, 31163220]; bisphenol A [PMID 25181051, 27685785, 28628672, 32156529, 33296240]; bisphenol F [PMID 28628672].
CD9 is affected by bortezomib [PMID 20977926]; butan-1-ol [PMID 29432896]; butyric acid [PMID 34581912]; caffeine [PMID 31195006]; cobalt dichloride [PMID 19320972, 19376846]; copper(II) sulfate [PMID 19549813]; cyclosporin A [PMID 20106945, 25562108]; dexamethasone [PMID 28628672]; dicrotophos [PMID 28302478]; disulfiram [PMID 24690739]; dorsomorphin [PMID 27188386]; doxorubicin [PMID 29803840, 30031762]; entinostat [PMID 26272509, 27188386]; genistein [PMID 20884965]; hydrogen peroxide [PMID 23410634]; indometacin [PMID 28628672]; ivermectin [PMID 32959892]; lead(0) [PMID 19921347, 28903495]; leflunomide [PMID 28988120]; menadione [PMID 20044591, 23410634]; mercury dibromide [PMID 26272509, 27188386]; methylmercury chloride [PMID 23179753, 26272509, 27188386]; ozone [PMID 32699268]; panobinostat [PMID 26272509, 27188386]; paracetamol [PMID 21420995, 33387578].
CD9 is affected by phenylmercury acetate [PMID 27188386]; phorbol 13-acetate 12-myristate [PMID 10910098, 16979875]; potassium dichromate [PMID 23718831]; protein kinase inhibitor [PMID 28003376]; quercetin [PMID 21632981]; rotenone [PMID 25682864, 36586010]; sarin [PMID 19522546]; silver molecular entity [PMID 29703973]; sodium arsenite [PMID 19615344, 34032870]; sunitinib [PMID 31533062]; temozolomide [PMID 31758290]; tert-butyl hydroperoxide [PMID 15336504, 23410634]; triadimefon [PMID 26705709, 30047161]; trichostatin A [PMID 24935251, 26272509, 26705709, 27188386]; valproic acid [PMID 19101580, 23179753, 24383497, 24935251, 25979313, 26272509 and 3 more]; volatile organic compound [PMID 32699268]; vorinostat [PMID 17330099, 26272509, 27188386]; zinc dichloride [PMID 16870260].